Shedding light on a novel signalling pathway
Protein Kinase Signalling Networks in Cancer. John Brognard, et al. Curr Opin Genet Dev. ;21(1):4-11. PMC3038181, F3

Shedding light on a novel signalling pathway. The recent discovery that LKB1 can activate NUAK1, leading to inactivation of MYPT1 and increased MLC2 phosphorylation, suggests this pathway may be important in cancers with LKB1 LOF mutations. In cancer LKB1 LOF mutations should result in activation of MYPT1, decreased MLC-2 phosphorylation, and increased tumor cell-cell adherence, which could positively feedback to promote proliferation. LOF mutations in other kinases, such as DAPK3, could be a means for a tumor cell to reach the same end point.

Text mining of the figure suggests these Homo sapiens genes: STK11, NUAK1, PPP1R12A, MYL2, MYLK4, DAPK3, MYLK, MYLK2, MYLK3, CDC42BPA
